Reaction: succinate [side 1] + (2R,3R)-tartrate [side 2] = succinate [side 2] + (2R,3R)-tartrate [side 1]
Mass and charge balanced. Transport between compartments.

The same reaction in each source database:
- BiGG: L-tartrate [cytosol] + Succinate [extracellular] = Succinate [cytosol] + L-tartrate [extracellular]
- BiGG: L-tartrate [cytosol] + Succinate [periplasm] = Succinate [cytosol] + L-tartrate [periplasm]
- MetaCyc: L-tartrate [outside] + succinate [inside] <=> L-tartrate [inside] + succinate [outside]
- Rhea: (2R,3R)-tartrate(out) + succinate(in) = (2R,3R)-tartrate(in) + succinate(out)
- ModelSEED: Succinate [inside] + Tartrate [outside] = Succinate [outside] + Tartrate [inside]

Names: Tartrate/succinate antiporter; Tartrate/succinate antiporter (periplasm); L-tartrate:succinate antiport; TRANS-RXN-127.cp; TARTRt7

Source identifiers: BiGG TARTRt7, BiGG TARTRt7pp, MetaCyc TRANS-RXN-127, Rhea 29259, ModelSEED rxn09283, ModelSEED rxn10137
MetaNetX MNXR104723
